Organism: Halorubrum lacusprofundi (strain ATCC 49239 / DSM 5036 / JCM 8891 / ACAM 34)

Sub-pathway: L-tryptophan from chorismate
Step 2 of 5: Anthranilate phosphoribosyltransferase, gene trpD (Hlac_1939), UniProt B9LQ96, EC 2.4.2.18
  N-(5-phospho-beta-D-ribosyl)anthranilate + diphosphate = 5-phospho-alpha-D-ribose 1-diphosphate + anthranilate [RHEA:11768]
  Cofactors: Mg(2+)
  Function: Catalyzes the transfer of the phosphoribosyl group of 5-phosphorylribose-1-pyrophosphate (PRPP) to anthranilate to yield N-(5'-phosphoribosyl)-anthranilate (PRA).
  Evidence for the pathway: by sequence model
Step 3 of 5: N-(5'-phosphoribosyl)anthranilate isomerase, gene trpF (Hlac_1940), UniProt B9LQ97, EC 5.3.1.24
  N-(5-phospho-beta-D-ribosyl)anthranilate = 1-(2-carboxyphenylamino)-1-deoxy-D-ribulose 5-phosphate [RHEA:21540]
  Evidence for the pathway: by sequence model

Pathway: L-tryptophan biosynthesis (amino-acid biosynthesis) in Halorubrum lacusprofundi (strain ATCC 49239 / DSM 5036 / JCM 8891 / ACAM 34).
